Reaction: H(+) [side 1] + 1-tetracosanoyl-2-(9Z,12Z,15Z-octadecatrienoyl)-sn-glycero-3-phosphoethanolamine [side 2] + ADP [side 1] + phosphate [side 1] = 1-tetracosanoyl-2-(9Z,12Z,15Z-octadecatrienoyl)-sn-glycero-3-phosphoethanolamine [side 1] + ATP [side 1] + H2O [side 1]
Mass and charge balanced. Transport between compartments.

The same reaction in each source database:
- ModelSEED: H2O [inside] + ATP [inside] + 1-24:0-2-18:3-phosphatidylethanolamine [inside] = ADP [inside] + Phosphate [inside] + H+ [inside] + 1-24:0-2-18:3-phosphatidylethanolamine [outside]

Names: Mg2+-ATPase; 3.6.3.1-RXN.ce.metaexp.CPD-8393_CPD-8393; ATP phosphohydrolase (phospholipid-flipping); aminophospholipid-transporting ATPase; flippase; phospholipid-translocating ATPase
EC numbers: 3.6.3.1 (Transferred entry: 7.6.2.1)
Source identifiers: ModelSEED rxn18321
MetaNetX MNXR174648
